Organism: Thermomicrobium roseum (strain ATCC 27502 / DSM 5159 / P-2)

Member: Cyclic pyranopterin monophosphate synthase, gene moaC (trd_1078), UniProt B9L0K8, EC 4.6.1.17
  (8S)-3',8-cyclo-7,8-dihydroguanosine 5'-triphosphate = cyclic pyranopterin phosphate + diphosphate [RHEA:49580]
  Evidence for the pathway: by sequence model

Pathway: molybdopterin biosynthesis (cofactor biosynthesis) in Thermomicrobium roseum (strain ATCC 27502 / DSM 5159 / P-2).
